Agrn (MGI:MGI:87961)
GO-CAM causal activity model. Organism: Mus musculus.

Annotated activities:
- Agrn has acetylcholine receptor regulator activity [direct assay: PMID 14622576]
- Agrn acts causally upstream of or within positive regulation of transcription by RNA polymerase II [direct assay: PMID 9422725]
- Agrn acts causally upstream of or within plasma membrane organization [mutant phenotype: PMID 8653788]
- Agrn acts causally upstream of or within positive regulation of neuron apoptotic process (occurs in cranial ganglion) [mutant phenotype: PMID 11312299]
- Agrn acts causally upstream of or within receptor clustering (occurs in cell of skeletal muscle) [genetic interaction: PMID 12165471]
- Agrn acts causally upstream of or within neuromuscular junction development [genetic interaction: PMID 12165471]
- Agrn acts causally upstream of or within receptor clustering [direct assay: PMID 11018052]
- Agrn acts causally upstream of or within chemical synaptic transmission [direct assay: PMID 8653788]
- Agrn acts causally upstream of or within regulation of synaptic assembly at neuromuscular junction [mutant phenotype: PMID 11018052]
- Agrn acts causally upstream of or within receptor clustering (occurs in diaphragm; occurs in cell of skeletal muscle) [direct assay: PMID 17119023]
Other statements:
- Agrn (located in basement membrane (part of embryo)) [direct assay: PMID 18757743]
- Agrn (located in basement membrane (part of glomerular tuft)) [direct assay: PMID 7670489]
- Agrn (located in basement membrane) [direct assay: PMID 11018052]
- Agrn (located in cell surface) [direct assay: PMID 11018052]
- Agrn (located in extracellular region (part of cell of skeletal muscle)) [direct assay: PMID 12165471]
- Agrn (located in extracellular region) [direct assay: PMID 9422725]
- Agrn (located in synapse) [direct assay: PMID 18230682]
- receptor clustering (occurs in diaphragm) [mutant phenotype: PMID 11395002]